Pathway figure: Gene Network B
Paper: Up regulation in gene expression of chromatin remodelling factors in cervical intraepithelial neoplasia. Ashleen Shadeo, et al. BMC Genomics. 2008;9:64-64. PMC2277413, Figure 5
Possible Homo sapiens genes, matched automatically to the figure's text: KRT17, CKB, AP3M2, KLF10, CDKN2B, SP1, KLF6, ID1, HCFC1, HDAC1, RB1, PAX3, CREG1, BDP1

Caption: Gene Network B. Green denotes loss in expression in CIN III while red indicates gain. Intensity of colour signifies magnitude of change. Solid lines indicated direct interactions while dashed lines indicate indirect interactions as described by Ingenuity Pathway Systems. Functions influenced by Network B include cell cycle, gene expression and cancer specific function.
